Target: ZNF483
Organism: Homo sapiens
Identifier: Q8TF39
Protein name: Zinc finger protein 483

Regulation collected from pathway and interaction resources:
- AR (Androgen receptor) regulates transcription of ZNF483 [HTRIdb; PMID 20610535]

Intercellular roles and location: intracellular